Propanoyl-CoA + Acceptor = Propenoyl-CoA + Reduced acceptor ( Propanoate metabolism )

Organism: Homo sapiens
Source: INOH (Pathway Commons 12) MI0030604

Steps:

Step 1: Oxidation/reduction
Equation: Propanoyl-CoA + Acceptor <=> Propenoyl-CoA + Reduced acceptor
Takes place in: cell
Enzyme or catalyst: ACADM | FLJ12592 (ACAD11)
Where:
  Propanoyl-CoA = propionyl-CoA
  Propenoyl-CoA = acryloyl-CoA
  Reduced acceptor = hydrogen donor
Follows, from another pathway: NAD+ + CoA + (S)-Methyl-malonate semialdehyde => NADH + Propanoyl-CoA + CO2 ( Propanoate metabolism ); 3-Hydroxy-propanoyl-CoA = Propenoyl-CoA + H2O ( Propanoate metabolism )

Genes (2): ACAD11, ACADM